A KEGG ortholog group

Pathways:
  Parathyroid hormone synthesis, secretion and action (map04928)

Diseases:
  Gitelman syndrome (H00240)

Functional classification:
  KEGG Orthology (KO) > Brite Hierarchies > Protein families: signaling and cellular processes > Transporters
  KEGG Orthology (KO) > Brite Hierarchies > Protein families: signaling and cellular processes > Exosome
  Transporters > Solute carrier family (SLC) > SLC12: Electroneutral cation-coupled Cl cotransporter
  Exosome > Exosomal proteins > Exosomal proteins of other body fluids (saliva and urine)

The ortholog described above: solute carrier family 12 (sodium/chloride transporter), member 3
KEGG ortholog K14426
Symbol: SLC12A3, TSC

Genes in model organisms:
  Homo sapiens (human): SLC12A3
  Mus musculus (house mouse): Slc12a3
  Rattus norvegicus (rat): Slc12a3
  Danio rerio (zebrafish): slc12a10.3, slc12a10.2, slc12a3, slc12a10.1

Cross-references:
  GO: 0015378
  TC: 2.A.30.1.11 2.A.30.1.12

References:
  Hebert SC et al. Molecular physiology of cation-coupled Cl- cotransport: the SLC12 family. Pflugers Arch 447:580-93 (2004) doi:10.1007/s00424-003-1066-3
